Rps6: innate immunity interactions
Curated in InnateDB. Organism: Mus musculus.

- Eed interacts with Rps6 (physical association). coimmunoprecipitation, stem cell, embryo, PMID 24457600; affinity chromatography technology, PMID 24457600
- Rps6 physically interacts with Eif3b (physical interaction). coimmunoprecipitation, fibroblast, PMID 16541103